Organism: Homo sapiens
Source: UniProt keyword, keyword

Members (6):
- BSND, CLCNKA, CLCNKB, KCNJ1, MAGED2, SLC12A1

Category: Bartter syndrome